Fe(II)-NA (cpd22580) in ModelSEED biochemistry

formula C12H20FeN3O6, charge 1, mass 359.161; SMILES [Fe+2].[NH3+][C@@H](CC[NH2+][C@@H](CCN1CCC1C(=O)[O-])C(=O)[O-])C(=O)[O-]; InChIKey JIBPFVLGFJYRFE-IWKQBAGXSA-M

Synonyms: Fe(II)-nicotianamine; Fe2+ -NA

MetaCyc CPD-10157

Formed in:
- Nicotianamine + Fe+2 <=> Fe(II)-NA (rxn25597)
- Fe(II)-NA [outside] <=> Fe(II)-NA [inside] (rxn25598)